ArgR regulon
Proteus mirabilis HI4320, RegPrecise 3

Biological process: Arginine biosynthesis; Arginine degradation
Effector: Arginine
Regulator family: ArgR
Regulator locus tag: PMI3399
Regulog: ArgR - Enterobacteriales
Regulator type: Transcription factor
Regulation mode: repressor
Size: 17 genes in 9 operons
Method: comparative genomics reconstruction; positions are relative to the first gene's start codon

Regulated operons:
- argF. Sites: GATGAATATTTATTGTAT at -55 (score 4); ATTGAATATAAATTCAAT at -34 (score 5.6). Genes: argF (PMI3457): ornithine carbamoyltransferase.
- gltB-gltD. Site: AATGAAATAATTTTCAAA at -275 (score 4.5). Genes: gltB (PMI3677): glutamate synthase, large subunit; gltD (PMI3676): glutamate synthase, small subunit.
- argC-argB-argG-argH. Sites: TATCAATATTCATGCACT at -75 (score 4.2); TTTGAATAAAAATACATT at -54 (score 5.2). Genes: argC (PMI3237): N-acetyl-gamma-glutamyl-phosphate reductase; argB (PMI3238): acetylglutamate kinase; argG (PMI3239): argininosuccinate synthase; argH (PMI3240): hypothetical protein.
- argE. Sites: AATGTATTTTTATTCAAA at -64 (score 5.2); AGTGCATGAATATTGATA at -43 (score 4.2). Genes: argE (PMI3236): acetylornithine deacetylase.
- argR. Site: GTTGCATAAAAATTCACT at -64 (score 4.9). Genes: argR (PMI3399): arginine repressor.
- argA. Sites: AAAGAATAAAAATACATT at -52 (score 4.7); TGCGAATAAAAATTCACC at -31 (score 4.3); TCCGTATATTAATGCACA at 47 (score 4.3). Genes: argA (PMI2307): N-alpha-acetylglutamate synthase.
- argD. Sites: TTTGATTTTTTATTCATA at -68 (score 4.9); AGTGATTATATTTTCATT at -47 (score 4.5). Genes: argD (PMI2821): acetylornithine/succinyldiaminopimelate aminotransferase.
- artP-artI-artQ-artM. Sites: AGCAATTTTTTATGCACT at -85 (score 3.7); GTTGCATAATTATTCTCA at -63 (score 4.4); AGTTAATGACTATTCAAA at -26 (score 4); AACGCATGAGTATTCAAT at -5 (score 4.1). Genes: artP (PMI0682): arginine ABC transporter, ATP-binding protein; artI (PMI0681): arginine ABC transporter, substrate-binding protein; artQ (PMI0680): arginine ABC transporter, permease protein; artM (PMI0679): arginine ABC transporter, permease protein.
- carA-carB. Sites: TCTGAATTAATATGCATG at -49 (score 4.6); TGTGATTTATTATTCTCT at -28 (score 4.4). Genes: carA (PMI0020): carbamoyl-phosphate synthase small subunit; carB (PMI0021): carbamoyl-phosphate synthase large subunit.
